MIR1228 (Homo sapiens): relations recorded in Comparative Toxicogenomics Database
Gene-to-gene relations here were derived automatically, often by joining two papers through a shared chemical. They need not mean that one gene acts on the other.

MIR1228 changes the state of CASP3 [PMID 26867688]; CASP9 [PMID 26867688].
MIR1228 is affected by 17beta-estradiol [PMID 24877718]; benzo[a]pyrene [PMID 27901495]; biphenyl-4-amine [PMID 24857880]; decabromodiphenyl ether [PMID 34166751]; pentanal [PMID 26079696]; tunicamycin [PMID 29453283].